# nucleoside diphosphate kinase (Nucleoside diphosphate kinase, ndk, UniProt A6V0V6)

Organism: Pseudomonas paraeruginosa PA7
EC: 2.7.4.6
Copies in the complex: 4

## Reactions catalysed
Guanosine diphosphate + Adenosine triphosphate => Adenosine diphosphate + Guanosine triphosphate
dGDP + Adenosine triphosphate => Adenosine diphosphate + dGTP
dADP + Adenosine triphosphate => Adenosine diphosphate + dATP
Uridine 5'-diphosphate + Adenosine triphosphate => Uridine triphosphate + Adenosine diphosphate
Adenosine triphosphate + dTDP => Adenosine diphosphate + Thymidine 5'-triphosphate
dCDP + Adenosine triphosphate => Adenosine diphosphate + dCTP
dUDP + Adenosine triphosphate => Adenosine diphosphate + Deoxyuridine triphosphate

## Function
Major role in the synthesis of nucleoside triphosphates other than ATP. The ATP gamma phosphate is transferred to the NDP beta phosphate via a ping-pong mechanism, using a phosphorylated active-site intermediate.